LINC01632 (Homo sapiens): relations recorded in Comparative Toxicogenomics Database

LINC01632 is affected by S-(1,2-dichlorovinyl)-L-cysteine [PMID 35811015].